Acetyl-CoA biosynthesis in Mus musculus (Mouse)

Class: Metabolic intermediate biosynthesis

Sub-pathway: acetyl-CoA from malonyl-CoA
Step 1 of 1: Malonyl-CoA decarboxylase, mitochondrial, gene Mlycd, UniProt Q99J39, EC 4.1.1.9
  malonyl-CoA + H(+) => acetyl-CoA + CO2 [RHEA:18781] PMID:17030679
  Regulation: Malonyl-CoA decarboxylase activity does not require any cofactors or divalent metal ions.
  Location: Cytoplasm. Mitochondrion matrix. Peroxisome. Peroxisome matrix
  Function: Catalyzes the conversion of malonyl-CoA to acetyl-CoA. In the fatty acid biosynthesis MCD selectively removes malonyl-CoA and thus assures that methyl-malonyl-CoA is the only chain elongating substrate for fatty acid synthase and that fatty acids with multiple methyl side chains are produced. In peroxisomes it may be involved in degrading intraperoxisomal malonyl-CoA, which is generated by the peroxisomal beta-oxidation of odd chain-length dicarboxylic fatty acids. Plays a role in the metabolic balance between glucose and lipid oxidation in muscle independent of alterations in insulin signaling. Plays a role in controlling the extent of ischemic injury by promoting glucose oxidation.
